Organism: Pseudomonas aeruginosa PAO1
Location: Cytoplasmic Membrane
General function: signal transduction, phosphorelay signal transduction system
Specific function: signal transducer activity, phosphorelay sensor kinase activity, protein binding

Gene Ontology:
Function: signal transducer activity; phosphorelay sensor kinase activity; protein binding
Process: signal transduction; phosphorelay signal transduction system

Protein: conserved hypothetical protein (PA5442)